Alginic Acid
Mus musculus, Comparative Toxicogenomics Database, MeSH D000077322

Alginic Acid results in decreased expression of protein:
- Bcl2, Bcl2l1, Cat, Cyp19a1, Fshr, Gpx5, Sod1, Sod2, Sqstm1, Star (PMID 35066102)

Alginic Acid results in increased expression of protein:
- Atg12, Atg7, Becn1, Casp3, Casp9, Cyp17a1, Rab7 (PMID 35066102)

Alginic Acid results in increased cleavage of protein:
- Casp3 (PMID 35066102)

Alginic Acid results in increased lipidation of protein:
- Map1lc3b (PMID 35066102)

Interactions in context:
- Alginic Acid results in increased expression of and results in increased cleavage of CASP8 protein (PMID 35066102)
- Alginic Acid results in increased expression of and results in increased cleavage of PARP1 protein (PMID 35066102)

Effects on cell and tissue processes:
- Alginic Acid results in increased antral ovarian follicle growth, in Ovarian Follicle (PMID 35066102)
- [Alginic Acid results in increased apoptotic process] which results in increased apoptotic body, in Granulosa Cells, Cells, Cultured (PMID 35066102)
- Alginic Acid results in increased apoptotic process, in Granulosa Cells, Cells, Cultured (PMID 35066102)
- [Alginic Acid results in increased autophagy] which results in increased autophagosome, in Granulosa Cells, Cells, Cultured (PMID 35066102)
- Alginic Acid results in increased autophagy, in Granulosa Cells, Cells, Cultured (PMID 35066102)
- Alginic Acid results in decreased cellular metabolic process, in Granulosa Cells, Cells, Cultured (PMID 35066102)
- Alginic Acid results in increased diestrus, in Vagina (PMID 35066102)
- Alginic Acid affects estrogen metabolic process, in Serum (PMID 35066102)
- [Alginic Acid affects estrogen metabolic process] which results in decreased abundance of Estradiol, in Serum (PMID 35066102)
- Alginic Acid affects estrogen secretion, in Granulosa Cells, Cells, Cultured (PMID 35066102)
- [Alginic Acid affects estrogen secretion] which results in decreased secretion of Estradiol, in Granulosa Cells, Cells, Cultured (PMID 35066102)
- Alginic Acid results in decreased estrus, in Vagina (PMID 35066102)
- [Atrazine affects glucuronate metabolic process] which results in decreased abundance of Alginic Acid, in Liver (PMID 33485040)
- Alginic Acid affects glutathione metabolic process, in Granulosa Cells, Cells, Cultured (PMID 35066102)
- [Alginic Acid affects glutathione metabolic process] which results in decreased abundance of Glutathione, in Granulosa Cells, Cells, Cultured (PMID 35066102)
- Alginic Acid affects lipid catabolic process, in Granulosa Cells, Cells, Cultured (PMID 35066102)
- [Alginic Acid affects lipid catabolic process] which results in increased abundance of Malondialdehyde, in Granulosa Cells, Cells, Cultured (PMID 35066102)
- Alginic Acid results in increased ovarian follicle atresia, in Ovarian Follicle (PMID 35066102)
- Alginic Acid affects progesterone metabolic process, in Serum (PMID 35066102)
- [Alginic Acid affects progesterone metabolic process] which results in decreased abundance of Progesterone, in Serum (PMID 35066102)
- Alginic Acid affects progesterone secretion, in Granulosa Cells, Cells, Cultured (PMID 35066102)
- [Alginic Acid affects progesterone secretion] which results in decreased secretion of Progesterone, in Granulosa Cells, Cells, Cultured (PMID 35066102)
- Alginic Acid affects reactive oxygen species metabolic process, in Granulosa Cells, Cells, Cultured, Intracellular Space (PMID 35066102)
- Alginic Acid affects reactive oxygen species metabolic process, in Ovary (PMID 35066102)
- [Alginic Acid affects reactive oxygen species metabolic process] which results in increased abundance of Reactive Oxygen Species, in Granulosa Cells, Cells, Cultured, Intracellular Space (PMID 35066102)
- [Alginic Acid affects reactive oxygen species metabolic process] which results in increased abundance of Reactive Oxygen Species, in Ovary (PMID 35066102)
- Alginic Acid affects regulation of mitochondrial membrane potential, in Granulosa Cells, Cells, Cultured, Mitochondria (PMID 35066102)
